Polyamine biosynthetic pathway in plants
Polyamine metabolism in flax in response to treatment with pathogenic and non–pathogenic Fusarium strains. Wioleta Wojtasik, et al. Front Plant Sci. 2015;6:291. PMC4413726, F1

Polyamine biosynthetic pathway in plants. Putrescine is synthesized directly from ornithine by ornithine decarboxylase and indirectly from arginine by arginine decarboxylase, agmatine iminohydrolase and N-carbamoylputrescine amidohydrolase. Spermidine and spermine are, respectively, formed by the subsequent addition of an aminopropyl moiety to putrescine and spermidine by spermidine synthase and spermine synthase, respectively. Two enzymes, diamine oxidase, and polyamine oxidase, participate in degradation of polyamine.
